Reaction: O2 + 3-Bromogentisate <-> 3-Bromo-4-hydroxy-6-oxo-hepta-2,4-dienedioic acid (SABIO-RK)

Pseudomonas alcaligenes: gentisate 1,2-dioxygenase (EC 1.13.11.4), xlnE (Q9S3U6). Source: Purification and characterization of gentisate 1,2-dioxygenases from Pseudomonas alcaligenes NCIB 9867 and Pseudomonas putida NCIB 9869 (PMID 10049846).
  - O2 + 3-Bromogentisate => 3-Bromo-4-hydroxy-6-oxo-hepta-2,4-dienedioic acid; rate law Michaelis-Menten; pH 7.4, 23 °C; Vmax 6.667e-05 ± 1.667e-06 mol s^-1 g^-1, Km(3-Bromogentisate) 1.5e-05 ± 1e-06 M, kcat/Km(3-Bromogentisate) 6.811e+05 ± 5e+04 M^-1 s^-1, kcat 10.22 ± 0.2 s^-1, concentration(3-Bromogentisate) 2e-06 to 0.001 M
Pseudomonas putida: gentisate 1,2-dioxygenase (EC 1.13.11.4), C3VEG4. Source: Purification and characterization of gentisate 1,2-dioxygenases from Pseudomonas alcaligenes NCIB 9867 and Pseudomonas putida NCIB 9869 (PMID 10049846).
  - O2 + 3-Bromogentisate => 3-Bromo-4-hydroxy-6-oxo-hepta-2,4-dienedioic acid; rate law Michaelis-Menten; pH 7.4, 23 °C; kcat 13.88 ± 0.2667 s^-1, Vmax 0.0001715 ± 3.5e-06 mol s^-1 g^-1, Km(3-Bromogentisate) 1.1e-05 ± 3e-07 M, kcat/Km(3-Bromogentisate) 1.262e+06 ± 2e+04 M^-1 s^-1, concentration(3-Bromogentisate) 2e-06 to 0.001 M
Ralstonia sp.: gentisate 1,2-dioxygenase (EC 1.13.11.4).
  - O2 + 3-Bromogentisate => 3-Bromo-4-hydroxy-6-oxo-hepta-2,4-dienedioic acid; recombinant; pH 7.4, 30 °C; Km(3-Bromogentisate) 5.3e-06 M